MNXR178131: CHEYDEPHOS-RXN.c

Reaction: CHEY-MONOMER + phosphate = PHOSPHO-CHEY + H2O
Not balanced or not checked.
Compounds:
- CHEY-MONOMER (MNXM499357; seedM:cpd28717)
- phosphate (MNXM9; chebi:43474), HO4P, charge -2, SMILES [H]OP(=O)([O-])[O-]
- PHOSPHO-CHEY (MNXM680519; seedM:cpd29496)
- H2O (WATER; mnx:WATER), H2O, charge 0, SMILES [H]O[H]

The same reaction in each source database:
- ModelSEED rxn27763 (CHEYDEPHOS-RXN.c): H2O + PHOSPHO-CHEY = Phosphate + CHEY-MONOMER
